Pathway figure: Archaebiotics
Paper: Archaebiotics. Jean-François Brugère, et al. Gut Microbes. 2014 Jan 1;5(1):5-10. PMC4049937, F1
Text mining of the figure suggests these Mus musculus genes: H2, pc, Scom

Caption: Figure 1. Origin and fate of TMA in the human gut, and the Archaebiotics concept. Gut microbiota synthesis of TMA is realized from TMAO, choline, PC and L-carnitine. The TMA is then absorbed and goes to the liver, routes (A or (B). In the case of route (A), a partial or total defect in FMO3-oxidation into TMAO leads to increased level and diffusion of TMA in breath, urine and sweat. When FMO3 liver oxidation is functional (B), the increase of TMAO in blood is associated with atherosclerosis.,, Therefore, converting TMA directly in the gut using Archaebiotics belonging to the seventh methanogenic order, naturally-occurring in the gut, route (C) should be envisaged. Interestingly, these archaea are only able to perform methanogenesis using methyl compounds (see ), because the two other pathways are absent (CO2 reduction with H2 and aceticlastic pathway): this would increase the efficiency of TMA conversion.
